orotate phosphoribosyltransferase (EC 2.4.2.10): catalytic mechanism

Orotate phosphoribosyltransferase (OPRTase) is involved in the biosynthesis of pyrimidine nucleotides. In the pyrimidine synthesis pathway, OPRT catalyses the reversible phosphoribosyl transfer from 5'-phospho-alpha-D-ribose 1'-diphosphate (PRPP) to orotic acid (OA), forming pyrophosphate and orotidine 5'-monophosphate (OMP). The mechanism of PRTases has been the subject of much debate over the years. However, stereochemical results argue against mechanisms which invoke a covalent enzyme-phosphoribosyl intermediate. Kinetic studies argue against a direct SN2-type displacement. Thus, a two-step, SN1-type mechanisms with oxocarbonium-like transition states or intermediates has been proposed as the most likely mechanism. However, there is still much debate as to the exact roles of the residues involved.
Reference protein: Orotate phosphoribosyltransferase, pyrE (P0A7E3) of Escherichia coli (strain K12)
Reaction: 5-O-phosphonato-alpha-D-ribofuranosyl diphosphate(5-) (CHEBI:58017) + orotate (CHEBI:30839) => orotidine 5'-phosphate(3-) (CHEBI:57538) + diphosphate(3-) (CHEBI:33019)

Catalytic residues:
- His105 (His105 in PDB 1oro chain A, CATH 3.40.50.2020): electrostatic stabiliser
- Lys103 (Lys103 in PDB 1oro chain A, CATH 3.40.50.2020): electrostatic stabiliser, proton acceptor, proton donor

Mechanism proposal 1 (rating 3 of 3): Although there has been much debate as to the exact mechanism of this protein, it is now thought to proceed via an SN1-type mechanism. Here, the phosphate group (activated by the divalent metal ion) dissociates, forming an oxycarbenium intermediate which is then attacked by the orotate substrate to form the OMP product.
Step 1. The diphosphate group dissociates from the PRPP substrate, forming an oxycarbenium ion intermediate.
Step 2. Lys103 (or a bound water molecule, activated by Lys103) abstracts a proton from the substrate which initiates the nucleophilic attack on the oxycarmenium ion, forming the final products.
Step 3. Inferred return step in which water (although it could also be the product diphosphate) abstracts the proton from Lys103.
Chemical components: bimolecular nucleophilic addition, inferred reaction step, overall product formed, native state of enzyme regenerated, unimolecular elimination by the conjugate base, overall reactant used, proton transfer
References: Locations and functional roles of conserved lysine residues in Salmonella typhimurium orotate phosphoribosyltransferase. (PMID:7545005); The role of divalent magnesium in activating the reaction catalyzed by orotate phosphoribosyltransferase. (PMID:7685580); Transition state structure of Salmonella typhimurium orotate phosphoribosyltransferase. (PMID:8555167); Loop residues and catalysis in OMP synthase. (PMID:22531099); Structural investigations on orotate phosphoribosyltransferase from Mycobacterium tuberculosis, a key enzyme of the de novo pyrimidine biosynthesis. (PMID:28446777); Structure of Salmonella typhimurium OMP synthase in a complete substrate complex. (PMID:22531064); Motional dynamics of the catalytic loop in OMP synthase. (PMID:9890909); Ternary complex formation and induced asymmetry in orotate phosphoribosyltransferase. (PMID:18020427); Leaving group activation and pyrophosphate ionic state at the catalytic site of Plasmodium falciparum orotate phosphoribosyltransferase. (PMID:21067187); Transition states of Plasmodium falciparum and human orotate phosphoribosyltransferases. (PMID:19292447); Pyrophosphate interactions at the transition states of Plasmodium falciparum and human orotate phosphoribosyltransferases. (PMID:20527751)
